Relations of Homo sapiens HOXB4 in Comparative Toxicogenomics Database, through Pathway Commons
Pathway Commons computed the links between genes from records about chemicals. Many just mean that two genes share a chemical or a treatment in the cited papers.

HOXB4 has its expression controlled by NAT10 [PMID 35877022]; PICART1 [PMID 33656867]; TGFB1 [PMID 30165855].
HOXB4 is affected by 17beta-estradiol [PMID 30165855]; 5-aza-2'-deoxycytidine [PMID 17185465]; Arsenic [PMID 25304211]; Mercury [PMID 19937285]; N(alpha)-methyl-L-tryptophan [PMID 31054353]; aflatoxin B1 [PMID 27153756]; all-trans-retinoic acid [PMID 16604517, 16788091, 16845368, 19897914, 21934132, 34742744]; aristolochic acid A [PMID 33212167]; benzo[a]pyrene [PMID 27901495]; cytarabine [PMID 21198554]; methylmercury chloride [PMID 22555245]; sodium arsenite [PMID 29301061, 36209798]; trichostatin A [PMID 17185465]; triclosan [PMID 30510588]; valproic acid [PMID 22045034, 25979313]; vorinostat [PMID 27188386].